The molecular mechanisms dysregulated in PD and thought to lead to DAergic neuronal cell death
The SH-SY5Y cell line in Parkinson’s disease research: a systematic review. Helena Xicoy, et al. Mol Neurodegener. 2017;12:10. PMC5259880, F3

The molecular mechanisms dysregulated in PD and thought to lead to DAergic neuronal cell death. Up to now, 14 genes have been consistently associated with familial PD (red circles; []). The analysis of the functions of the corresponding (mutated) proteins and the resulting cellular abnormalities has allowed the identification of the depicted main pathways underlying PD: mitochondrial, proteasomal and autophagy dysfunction, protein aggregation, dopamine metabolism and oxidative stress, leading to DAergic cell death [–]. Green circles: compounds dysregulating multiple cellular processes linked to PD and used to mimic PD with dotted lines pointing towards their targets. Orange circles: drugs that specifically act on one of the processes are placed next to their targeted pathway

Candidate Homo sapiens genes, from OCR of the figure and alias matching: SNCA, HTRA2, ATP13A2, FBXO7, LRRK2, PLA2G6
